triethylmethylammonium
Homo sapiens, Comparative Toxicogenomics Database, MeSH C043900

Interactions in context:
- triethylmethylammonium inhibits the reaction [SLC47A1 protein results in increased uptake of 1-Methyl-4-phenylpyridinium] (PMID 22419765)
- triethylmethylammonium inhibits the reaction [SLC47A2 protein results in increased uptake of 1-Methyl-4-phenylpyridinium] (PMID 22419765)
